Signaling in Macrophage Activation (SBML model, repository soli/trap-spaces-as-siphons) (part 2 of 4)

Publication: PMID 18433497

BACKGROUND: The complex yet flexible cellular response to pathogens is orchestrated by the interaction of multiple signalling and metabolic pathways. The molecular regulation of this response has been studied in great detail but comprehensive and unambiguous diagrams describing these events are generally unavailable. Four key signalling cascades triggered early-on in the innate immune response are the toll-like receptor, interferon, NF-kappaB and apoptotic pathways, which co-operate to defend cells against a given pathogen. However, these pathways are commonly viewed as separate entities rather than an integrated network of molecular interactions. RESULTS: Here we describe the construction of a logically represented pathway diagram which attempts to integrate these four pathways central to innate immunity using a modified version of the Edinburgh Pathway Notation. The pathway map is available in a number of electronic formats and editing is supported by yEd graph editor software. CONCLUSION: The map presents a powerful visual aid for interpreting the available pathway interaction knowledge and underscores the valuable contribution well constructed pathway diagrams make to communicating large amounts of molecular interaction data. Furthermore, we discuss issues with the limitations and scalability of pathways presented in this fashion, explore options for automated layout of large pathway networks and demonstrate how such maps can aid the interpretation of functional studies.

- NFKBIA [cytosol]: symbol S_134; initial 0; levels 0-1. Uniprot ID: P25963
- ILIB_IL1R1_MYD88_IRAK1_IRAK4_TRAF6 [cytosol]: symbol S_136; initial 0; levels 0-1
- PTPN2 [cytosol]: symbol S_137; initial 0; levels 0-1. Uniprot ID: P17706
- CXCL11gene [cytosol]: symbol S_138; initial 0; levels 0-1. Uniprot ID: O14625
- TLR2 [cytosol]: symbol S_139; initial 0; levels 0-1. Uniport ID: O60603
- PMAIPgene [cytosol]: symbol S_140; initial 0; levels 0-1. Uniprot ID: Q13794
- EIF2AK2_PRKRA [cytosol]: symbol S_141; initial 0; levels 0-1. Uniprot ID: P19525 Uniprot ID: Q4V8C7
- IRF3_IRF5cytoplasm [cytosol]: symbol S_143; initial 0; levels 0-1. Uniprot ID: Q14653 Uniprot ID: Q13568
- IRAK4 [cytosol]: symbol S_144; initial 0; levels 0-1. Interleukin-1 receptor-associated kinase 4 [Homo sapiens (human)] Uniprot ID: Q9NWZ3
- Apoptosome [cytosol]: symbol S_145; initial 0; levels 0-1. Represents the apoptosome, an multimeric protein complex that mediates the activation of apoptosis [1,2].
- BID [cytosol]: symbol S_147; initial 0; levels 0-1. BH3 interacting domain death agonist [Homo sapiens (human)] UniProt Accession ID: P55957
- RIPK1gene [cytosol]: symbol S_148; initial 0; levels 0-1. Uniport ID: Q13546
- BAK1 [cytosol]: symbol S_149; initial 0; levels 0-1. Uniprot ID: Q16611
- TLR9_TLR9 [cytosol]: symbol S_150; initial 0; levels 0-1
- CYCSmytochondria [cytosol]: symbol S_151; initial 0; levels 0-1
- LPS [cytosol]: symbol S_152; initial 0; levels 0-1
- BAG4 [cytosol]: symbol S_153; initial 0; levels 0-1. Unprot ID: O95429
- IFNA_IFNA [cytosol]: symbol S_154; initial 0; levels 0-1
- ProCASP1 [cytosol]: symbol S_155; initial 0; levels 0-1
- NFKB2p100_NFKB2p100cytoplasm [cytosol]: symbol S_156; initial 0; levels 0-1. Uniprot ID: Q00653
- STAT1_STAT1_IRF9cytoplasm [cytosol]: symbol S_157; initial 0; levels 0-1
- Viral_Bacterial_CpG [cytosol]: symbol S_158; initial 0; levels 0-1
- TNFRSF10A [cytosol]: symbol S_159; initial 0; levels 0-1. Uniport ID: O00220
- PKA [cytosol]: symbol S_160; initial 0; levels 0-1
- CHUK_CHUK [cytosol]: symbol S_161; initial 0; levels 0-1
- BIRC3gene [cytosol]: symbol S_162; initial 0; levels 0-1. Uniprot ID: Q13489
- IRF2 [cytosol]: symbol S_163; initial 0; levels 0-1. Uniprot ID: P14316
- TLR9_MYD88_TRAF6 [cytosol]: symbol S_164; initial 0; levels 0-1
- Inactivation_of_Protein_Synthesis [cytosol]: symbol S_165; initial 0; levels 0-1
- ATF2 [cytosol]: symbol S_166; initial 0; levels 0-1. Activating transcription factor 2 [Homo sapiens(human)]
- Ub [cytosol]: symbol S_167; initial 0; levels 0-1. Uniprot ID: Q92890
- BAK1gene [cytosol]: symbol S_168; initial 0; levels 0-1. Uniprot ID: Q16611
- ProCASP4 [cytosol]: symbol S_169; initial 0; levels 0-1
- IFNB1gene [cytosol]: symbol S_170; initial 0; levels 0-1. Uniprot ID: P01574
- CFLAR [cytosol]: symbol S_171; initial 0; levels 0-1. Uniprot iD: O15519
- DIABLOmitochondria [cytosol]: symbol S_173; initial 0; levels 0-1
- CKII [cytosol]: symbol S_174; initial 0; levels 0-1. Uniprot ID: P19784
- STAT1_STAT1_IRF9nucleus [cytosol]: symbol S_175; initial 0; levels 0-1
- NFKBIA_RELAp65_NFKB1p50 [cytosol]: symbol S_176; initial 0; levels 0-1. Uniprot ID: P25963 Uniprot ID: Q04206 Uniprot ID: P19838
- NFKB2p100_RELBcytoplasm [cytosol]: symbol S_177; initial 0; levels 0-1. Uniprot ID: Q00653 Uniprot ID: Q01201
- DNA [cytosol]: symbol S_178; initial 0; levels 0-1. Deoxyribonucleic acid
- MDM2gene [cytosol]: symbol S_179; initial 0; levels 0-1. Uniprot ID: Q00987
- PRKCD [cytosol]: symbol S_180; initial 0; levels 0-1
- TLR3_TICAM1_TICAM2_TBK1 [cytosol]: symbol S_181; initial 0; levels 0-1. Uniprot ID: O15455 Uniprot ID: Q8IUC6 Uniprot ID: Q86XR7 Uniprot ID: Q9UHD2
- IKBKE [cytosol]: symbol S_182; initial 0; levels 0-1. Uniprot ID: Q14164
- TNF_IKBKG_Complex [cytosol]: symbol S_183; initial 0; levels 0-1
- STAT1_STAT1nucleus_p1 [cytosol]: symbol S_184; initial 0; levels 0-1
- DIABLOcytoplasm [cytosol]: symbol S_185; initial 0; levels 0-1. Uniprot ID: Q9NR28
- TICAM1 [cytosol]: symbol S_186; initial 0; levels 0-1. Uniprot ID: Q8IUC6
- TLR3 [cytosol]: symbol S_187; initial 0; levels 0-1. Uniprot ID: O15455
- Proteasome [cytosol]: symbol S_188; initial 0; levels 0-1
- IRF7 [cytosol]: symbol S_189; initial 0; levels 0-1. Uniprot ID: Q92985
- BAD [cytosol]: symbol S_190; initial 0; levels 0-1. Bcl2 antagonist of cell death Uniprot ID: Q92934 Gene Name: BAD Gene ID: 572
- cGAS2 [cytosol]: symbol S_191; initial 0; levels 0-1
- IFNGR1 [cytosol]: symbol S_192; initial 0; levels 0-1. Interferon gamma receptor 1 [Homo sapiens
- JAK2 [cytosol]: symbol S_194; initial 0; levels 0-1. Uniport ID: O60674
- TNF_TNFRSF1A_FADD_TRADD [cytosol]: symbol S_195; initial 0; levels 0-1
- BCL2A1 [cytosol]: symbol S_196; initial 0; levels 0-1. Uniprot ID: Q16548
- BAG4_TNFRSF1A [cytosol]: symbol S_197; initial 0; levels 0-1. Uniprot ID: O95429 Uniprot ID: P19438
- TLR2_TLR6_TOLLIP_MYD88_IRAK1_IRAK4_TRAF6 [cytosol]: symbol S_198; initial 0; levels 0-1. Uniprot ID: O60603 Uniprot ID: Q9Y2C9 Uniprot ID: Q9H0E2
- IFNB1_IFNB1 [cytosol]: symbol S_199; initial 0; levels 0-1. Uniprot ID: P01574
- CASP1 [cytosol]: symbol S_200; initial 0; levels 0-1. Uniprot ID: P29466
- MAP3K7IP1_MAP3K7IP2_MAP3K7 [cytosol]: symbol S_201; initial 0; levels 0-1. Uniprot ID: Q15750 Uniprot ID: Q9NYJ8 Uniprot ID: O43318
- TLR7_MYD88_IRAK1_IRAK4 [cytosol]: symbol S_202; initial 0; levels 0-1. Uniprot ID: Q9NYK1 Uniprot ID: Q99836 Uniprot ID: P51617 Uniprot ID: Q9NWZ3
- FASLGgene [cytosol]: symbol S_203; initial 0; levels 0-1. Uniprot ID: P48023
- IRF3_IRF3nucleus [cytosol]: symbol S_204; initial 0; levels 0-1. Uniprot ID: Q14653
- LMNA [cytosol]: symbol S_205; initial 0; levels 0-1. Uniprot ID: P02545
- ENDOGmitochondria [cytosol]: symbol S_206; initial 0; levels 0-1. Uniprot ID: Q14249
- PARP [cytosol]: symbol S_207; initial 0; levels 0-1. Uniprot ID: Q53GL7 Uniprot ID: Q2NL67 Uniprot ID: Q8N3A8 Uniprot ID: P09874 Uniprot ID: Q9UKK3
- TRAF6 [cytosol]: symbol S_208; initial 0; levels 0-1. TNF receptor-associated factor 6, E3 ubiquitin protein ligase [Homo sapiens (human)] Uniport ID: Q9Y4K3
- TLR1_TLR2_TIRAP_MYD88_IRAK2_IRAK1_IRAK4_TRAF6 [cytosol]: symbol S_209; initial 0; levels 0-1
- EIF2S1 [cytosol]: symbol S_210; initial 0; levels 0-1. Uniprot ID: P05198
- TNF_TNFRSF1A [cytosol]: symbol S_211; initial 0; levels 0-1
- SOD2gene [cytosol]: symbol S_212; initial 0; levels 0-1. Uniport ID: P04179
- ILIB_IL1R1 [cytosol]: symbol S_213; initial 0; levels 0-1
- ProCASP3 [cytosol]: symbol S_214; initial 0; levels 0-1
- TLR2_TLR6_TOLLIP_MYD88_IRAK1_IRAK4 [cytosol]: symbol S_215; initial 0; levels 0-1. Uniprot ID: O60603 Uniprot ID: Q9Y2C9 Uniprot ID: Q9H0E2 Uniprot ID: Q99836 Uniprot ID: O43187 Uniprot ID: P51617 Uniprot ID: Q9NWZ3
- ISGF3nucleus [cytosol]: symbol S_216; initial 0; levels 0-1. Uniport ID: Q00978
- STAT1_STAT2 [cytosol]: symbol S_217; initial 0; levels 0-1. Uniprot ID: P42224 Uniprot ID: P52630
- FASLG_FAS_FADD_FAF1_DAXX_CFLAR [cytosol]: symbol S_218; initial 0; levels 0-1. Uniprot ID: P48023 Uniprot ID: P25445 Uniprot ID: Q13158 Uniprot ID: Q9UNN5 Uniprot ID: Q9UER7 Uniprot ID: O15519
- BCL3_NFKB2p52_NFKB2p52 [cytosol]: symbol S_219; initial 0; levels 0-1. Uniprot ID: P20749 Uniprot ID: 00653
- IKBKG_CHUK_IKBKB [cytosol]: symbol S_220; initial 0; levels 0-1
- TLR2_TLR6 [cytosol]: symbol S_221; initial 0; levels 0-1. Uniprot ID: O60603 Uniprot ID: Q9Y2C9
- IRF1_IRF1cytoplasm [cytosol]: symbol S_222; initial 0; levels 0-1. Uniprot ID: P10914
- IKBKB [cytosol]: symbol S_223; initial 0; levels 0-1. Uniprot ID: O14920
- TRADD [cytosol]: symbol S_224; initial 0; levels 0-1. TNFRSF1A-associated via death domain [Homo sapiens (human)]
- ProCASP7 [cytosol]: symbol S_225; initial 0; levels 0-1
- Flagellin [cytosol]: symbol S_226; initial 0; levels 0-1
- NFKB2p100 [cytosol]: symbol S_227; initial 0; levels 0-1. Uniprot ID: Q00653
- NFKB2p52_RELBcytoplasm [cytosol]: symbol S_228; initial 0; levels 0-1. Uniprot ID: Q00653 Uniprot ID: Q01201
- HSPA1A [cytosol]: symbol S_229; initial 0; levels 0-1. Uniprot ID: P08107
- TLR6 [cytosol]: symbol S_230; initial 0; levels 0-1. Uniprot ID: Q9Y2C9
- CFLARgene [cytosol]: symbol S_231; initial 0; levels 0-1
- IER3gene [cytosol]: symbol S_232; initial 0; levels 0-1. Uniprot ID: P46695
- EP300 [cytosol]: symbol S_233; initial 0; levels 0-1. Uniprot ID: Q09472
- TNFRSF10B [cytosol]: symbol S_234; initial 0; levels 0-1. Uniport ID: O14763
- TLR5_MYD88_IRAK1_IRAK4_TRAF6 [cytosol]: symbol S_235; initial 0; levels 0-1. Uniprot ID: O60602 Uniprot ID: Q99836 Uniprot ID: O43187 Uniprot ID: P51617 Uniprot ID: Q9NWZ3 Uniprot ID: Q9Y4K3
- BIRC2 [cytosol]: symbol S_236; initial 0; levels 0-1. Uniprot ID: Q13490
- CASP9 [cytosol]: symbol S_237; initial 0; levels 0-1. Caspase 9, apoptosis-related cysteine peptidase [Homo sapiens (human)]
- FASLG_FAS_FADD_FAF1_DAXX [cytosol]: symbol S_238; initial 0; levels 0-1. Uniprot ID: P48023 Uniprot ID: P25445 Uniprot ID: Q13158 Uniprot ID: Q9UNN5 Uniprot ID: Q9UER7
- IFNGR2 [cytosol]: symbol S_239; initial 0; levels 0-1
- CASP3nucleus [cytosol]: symbol S_240; initial 0; levels 0-1
- TNFSF10gene [cytosol]: symbol S_241; initial 0; levels 0-1. Uniprot ID: P50591
- cLMNA [cytosol]: symbol S_242; initial 0; levels 0-1
- TLR5_MYD88_IRAK1_IRAK4 [cytosol]: symbol S_243; initial 0; levels 0-1. Uniprot ID: O60602 Uniprot ID: Q99836 Uniprot ID: O43187 Uniprot ID: P51617 Uniprot ID: Q9NWZ3
- CYBBgene [cytosol]: symbol S_244; initial 0; levels 0-1. Uniprot ID: P04839
- NFKB2p100_NFKB2p100_Ub [cytosol]: symbol S_245; initial 0; levels 0-1
- Fragmented_DNAcytoplasm [cytosol]: symbol S_246; initial 0; levels 0-1
- TLR9_MYD88_IRAK1_IRAK4_TRAF6 [cytosol]: symbol S_247; initial 0; levels 0-1. Uniprot ID: Q9NR96 Uniprot ID: Q99836 Uniprot ID: P51617 Uniprot ID: Q9NWZ3 Uniprot ID: Q9Y4K3
- PTP [cytosol]: symbol S_248; initial 0; levels 0-1. Uniprot ID: P03269
- TNF_TNFRSF1B_TRAF2 [cytosol]: symbol S_249; initial 0; levels 0-1
- TNFSF13B_TNFRSF17_TRAF5 [cytosol]: symbol S_250; initial 0; levels 0-1. Uniprot ID: Q9Y275 Uniprot ID: Q02223 Uniprot ID: O00463
- STAT1_STAT1cytoplasm [cytosol]: symbol S_251; initial 0; levels 0-1
- TOLLIP [cytosol]: symbol S_253; initial 0; levels 0-1. Toll interacting protein [Homo sapiens(human)] Uniprot ID: Q9H0E2 Gene Name:&n
- TP53cytoplasm [cytosol]: symbol S_254; initial 0; levels 0-1. Uniprot ID: P04637
- IRAK2 [cytosol]: symbol S_255; initial 0; levels 0-1. Interleukin-1 receptor-associated kinase 2 [Homo sapiens (human)] Uniprot ID: O43187
- TLR3_TICAM1_TICAM2_TRAF6 [cytosol]: symbol S_256; initial 0; levels 0-1. Uniprot ID: O15455 Uniprot ID: Q8IUC6 Uniprot ID: Q86XR7 Uniprot ID: Q9Y4K3
- FASgene [cytosol]: symbol S_257; initial 0; levels 0-1. Uniprot ID: P25445
- Fragmented_DNAnucleus [cytosol]: symbol S_258; initial 0; levels 0-1
- NOS2Agene [cytosol]: symbol S_260; initial 0; levels 0-1. Uniport ID: P35228
- CASP4 [cytosol]: symbol S_261; initial 0; levels 0-1. Uniprot ID: P49662
- TLR3_TICAM1_TICAM2 [cytosol]: symbol S_262; initial 0; levels 0-1. Uniprot ID: O15455 Uniprot ID: Q8IUC6 Uniprot ID: Q86XR7
- IL12Bgene [cytosol]: symbol S_263; initial 0; levels 0-1. Uniprot ID: P29460
- IFIT2gene [cytosol]: symbol S_264; initial 0; levels 0-1. Uniprot ID: P09913
- DAXX [cytosol]: symbol S_266; initial 0; levels 0-1. Uniprot ID: Q9UER7
- FASLG_FAS [cytosol]: symbol S_267; initial 0; levels 0-1. Uniprot ID: P48023 Uniprot ID: P25445
- TNFSF10_TNFRSF10A [cytosol]: symbol S_268; initial 0; levels 0-1
- EIF2AK2cytoplasm [cytosol]: symbol S_269; initial 0; levels 0-1. Uniprot ID: P19525
- CXCL10gene [cytosol]: symbol S_270; initial 0; levels 0-1. Uniprot ID: P02778
- SPI1 [cytosol]: symbol S_271; initial 0; levels 0-1. Uniport ID: P17947
- CD40_CD40LG [cytosol]: symbol S_272; initial 0; levels 0-1. Uniprot ID: P25942 Uniprot ID: P29965
- CASP3gene [cytosol]: symbol S_273; initial 0; levels 0-1
- NFKB2p100_RELB_Ub [cytosol]: symbol S_274; initial 0; levels 0-1
- TBK1 [cytosol]: symbol S_275; initial 0; levels 0-1. Uniprot ID: Q9UHD2
- TLR3_TICAM1_TICAM2_RIPK1_RIPK3 [cytosol]: symbol S_276; initial 0; levels 0-1. Uniprot ID: O15455 Uniprot ID: Q8IUC6 Uniprot ID: Q86XR7 Uniprot ID: Q13546 Uniprot ID: Q9Y572